Organisms with evidence: Arabidopsis thaliana
Source: PlantCyc 17.0

Steps:
1. coenzyme A + a [pyruvate dehydrogenase E2 protein] N6-S-acetyldihydrolipoyl-L-lysine => acetyl-CoA + a [pyruvate dehydrogenase E2 protein] N6-dihydrolipoyl-L-lysine (EC 2.3.1.12)
   enzyme: dihydrolipoyllysine-residue acetyltransferase [Arabidopsis thaliana], encoded by AT3G25860; evidence: PMID 10364395
   follows step 3
2. a [pyruvate dehydrogenase E2 protein] N6-dihydrolipoyl-L-lysine + NAD+ => a [pyruvate dehydrogenase E2 protein] N6-lipoyl-L-lysine + NADH + H+ (EC 1.8.1.4)
   no enzyme is linked to this step in the database
3. pyruvate + a [pyruvate dehydrogenase E2 protein] N6-lipoyl-L-lysine + H+ => a [pyruvate dehydrogenase E2 protein] N6-S-acetyldihydrolipoyl-L-lysine + CO2 (EC 1.2.4.1)
   no enzyme is linked to this step in the database

Genes (1): AT3G25860

The pathway described above is: pyruvate decarboxylation to acetyl CoA I

Identifier: PYRUVDEHYD-PWY
Pathway class: Acetyl-CoA Biosynthesis; Carboxylic Acid Degradation
Part of: superpathway of acetyl-CoA biosynthesis; superpathway of cytosolic glycolysis (plants), pyruvate dehydrogenase and TCA cycle
Linked pathways: pyruvate -> glycolysis IV -> glycolysis I (from glucose 6-phosphate); acetyl-CoA -> fatty acid biosynthesis initiation (type II)
Expected taxonomic range: Eukaryota; Bacteria; Archaea
References: PMID 12411477, 12795594, 9655933, 12631264

Summary:
General Information: 2-Oxo acid dehydrogenase complexes convert 2-oxo acids to the corresponding acyl-CoA derivatives in an irreversible reaction. Five members of this family are known at present, including the pyruvate dehydrogenase complex, the 2-oxoglutarate dehydrogenase complex, the branched-chain α-keto acid dehydrogenase complex, the glycine dehydrogenase complex, and the acetoin dehydrogenase complex. The 2-oxo acid dehydrogenase complexes share a common structure. They consist of three main components, namely a 2-oxo acid dehydrogenase (E1), a dihydrolipoamide acyltransferase (E2), and dihydrolipoamide dehydrogenase (E3). Plants have two forms of pyruvate dehydrogenase complex, one in the plastid and the other in the mitochondrion. The two complexes have distinct physiological roles. The plastid pyruvate dehydrogenase complex provides the main acetyl-CoA source for de novo fatty acid biosynthesis (fatty acid biosynthesis initiation I). The mitochondrial complex provides acetyl-CoA for the TCA cycle II (plants and fungi) cycle and NADH for oxidative phosphorylation. Both complexes are feedback inhibited by acetyl-CoA and NADH. However the two complexes differ in other aspects of enzyme characteristics. The mitochondrial complex but not the plastid one is regulated by phosphorylation. The plastid complex requires higher Mg2+ concentration and more alkaline pH for maximal enzyme activity [PMID 12631264].
